Reaction: a (2E)-11-methyldodec-2-enoyl-[acp] + H(+) + NADPH = an 11-methyldodecanoyl-[acp] + NADP(+)
Mass and charge balanced.
Compounds:
- a (2E)-11-methyldodec-2-enoyl-[acp] (MNXM1133781; metacycM:11-Methyl-Dodec-2-enoyl-ACPs), C27H47N3O9PS*2, charge -1, SMILES [*]N[C@@H](COP(=O)([O-])OCC(C)(C)[C@@H](O)C(=O)NCCC(=O)NCCSC(=O)/C=C/CCCCCCCC(C)C)C([*])=O
- H(+) (MNXM1; mnx:PROTON), H, charge 1, SMILES [H+]
- NADPH (MNXM738702; chebi:57783), C21H26N7O17P3, charge -4, SMILES NC(=O)C1=CN([C@@H]2O[C@H](COP(=O)([O-])OP(=O)([O-])OC[C@H]3O[C@@H](N4C=NC5=C4N=CN=C5N)[C@H](OP(=O)([O-])[O-])[C@@H]3O)[C@@H](O)[C@H]2O)C=CC1
- an 11-methyldodecanoyl-[acp] (MNXM1133782; metacycM:11-Methyldodecanoyl-ACPs), C27H49N3O9PS*2, charge -1, SMILES [*]N[C@@H](COP(=O)([O-])OCC(C)(C)[C@@H](O)C(=O)NCCC(=O)NCCSC(=O)CCCCCCCCCC(C)C)C([*])=O
- NADP(+) (MNXM5; chebi:58349), C21H25N7O17P3, charge -3, SMILES NC(=O)C1=CC=C[N+]([C@@H]2O[C@H](COP(=O)([O-])OP(=O)([O-])OC[C@H]3O[C@@H](N4C=NC5=C4N=CN=C5N)[C@H](OP(=O)([O-])[O-])[C@@H]3O)[C@@H](O)[C@H]2O)=C1

The same reaction in each source database:
- MetaCyc: an 11-methyldodecanoyl-[acp] + NADP+ <= a (2E)-11-methyldodec-2-enoyl-[acp] + NADPH + H+

Names: enoyl-[acyl-carrier-protein] reductase (NADPH, Si-specific); enoyl-[acyl-carrier-protein] reductase
EC numbers: 1.3.1.10 (enoyl-[acyl-carrier-protein] reductase (NADPH, Si-specific)); 1.3.1.104 (enoyl-[acyl-carrier-protein] reductase)
Source identifiers: MetaCyc RXN-21663
MetaNetX MNXR193310
